B2M (Homo sapiens): relations recorded in Comparative Toxicogenomics Database
This database curates links between chemicals and genes. Its gene-to-gene pairs are inferred by rule, often only because both genes are linked to the same chemical, so the cited papers may not show a direct effect.

B2M catalyses a step that precedes the step catalysed by CP [PMID 12572680, 16841247, 20655381]; FXN [PMID 16841247, 17101455]; IL1B [PMID 21864514]; NQO1 [PMID 16841247, 17178108].
B2M changes the state of APP [PMID 15993987, 16841247]; ATP5PF [PMID 15949477, 21864514]; BCL2 [PMID 17136320, 21864514]; BID [PMID 19464277, 21864514, 23660334]; CASP3 [PMID 16841247, 19464277, 21864514, 23660334, 26884717, 27916511 and 1 more]; EGLN1 [PMID 16649251, 16841247]; FEN1 [PMID 16841247, 20622253]; FTH1 [PMID 16841247, 17070541]; FTL [PMID 12644586, 16841247]; FTMT [PMID 12644586, 16841247]; FXN [PMID 16841247, 16911956]; HBA1 [PMID 16841247]; HBA2 [PMID 16841247]; HDAC8 [PMID 16681389, 16841247]; IFNG [PMID 15799959, 16841247]; IL2 [PMID 21864514, 22429591]; MMP2 [PMID 11929863, 17561096, 21864514]; NEIL1 [PMID 16841247, 20622253]; NEIL2 [PMID 16841247, 20622253]; PARP1 [PMID 16841247, 21864514, 24100277, 31678598]; POLB [PMID 16841247, 20622253]; PRNP [PMID 19697239, 21864514]; PTK2 [PMID 16124896, 17888894, 19464277, 21864514, 22440610, 22710416 and 2 more]; SLC40A1 [PMID 16841247, 20655381]; TF [PMID 2039817, 8782865, 11193083, 15214510, 16564538, 16631400 and 8 more].
B2M changes the state of TP53 [PMID 17136320, 21864514, 22886373].
B2M controls consumption of ethanol [PMID 21864514].
B2M controls production of reactive oxygen species [PMID 21864514].
B2M has its expression controlled by NOG [PMID 27188386].
B2M has its state changed by ABCG2 [PMID 22995156, 33857584, 37660740]; AQP10 [PMID 12084581, 17254602]; ARG2 [PMID 17254602, 17680661]; ATOX1 [PMID 16513784, 17254602, 32278528]; ATP7A [PMID 11350187, 14985339, 15467011, 15923132, 16513784, 17254602 and 6 more]; ATP7B [PMID 16513784, 16549536, 17254602, 24368744, 24522273, 32278528]; CLDN3 [PMID 16513784, 17254602, 23053666]; CLDN4 [PMID 16513784, 17254602, 23053666]; ESR1 [PMID 22995156, 31689473, 33857584]; GCLC [PMID 22995156, 33857584]; MT1A [PMID 22995156, 33857584]; MT2A [PMID 20303360, 21328412, 22995156, 33857584]; MTHFR [PMID 16513784, 17254602, 24583748]; SCO1 [PMID 16513784, 17254602, 21563821]; SCO2 [PMID 16513784, 17254602, 21563821, 23345593]; SELENBP1 [PMID 16513784, 17254602, 23720494]; SLC11A2 [PMID 12388109, 22562489, 22995156, 28904291, 33857584]; SLC31A1 [PMID 16513784, 17254602, 25594011, 32278528]; SLC31A2 [PMID 16513784, 17254602, 24522273]; SLC39A14 [PMID 22995156, 28904291, 33857584]; SLC39A8 [PMID 22345571, 22995156, 26102734, 33857584, 34822840]; SLC47A1 [PMID 22995156, 27871888, 33857584]; SLC47A2 [PMID 22995156, 27871888, 33857584]; SMIM1 [PMID 16513784, 17254602, 23720494]; SOD2 [PMID 17254602, 19917352].
B2M has its state changed by TNF [PMID 22345571, 22995156, 33857584]; TRPM7 [PMID 22995156, 32080757, 33857584]; TRPV5 [PMID 22995156, 23968883, 33857584]; TRPV6 [PMID 21146870, 22995156, 23968883, 33857584].
B2M is affected by 17beta-estradiol [PMID 21185374, 23019147]; 17beta-hydroxy-17-methylestra-4,9,11-trien-3-one [PMID 17131305, 17404077, 18586690]; 17beta-hydroxy-5alpha-androstan-3-one [PMID 27720946, 29581250]; 2,3,7,8-tetrachlorodibenzodioxine [PMID 20106945, 21041162]; 2-methylcholine [PMID 21179406]; 5-aza-2'-deoxycytidine [PMID 19294695, 23300844]; Arsenic [PMID 24679086]; Bisphenol B [PMID 34186270]; Copper [PMID 17254602]; D-Ribose [PMID 21864514]; N-acetyl-L-cysteine [PMID 21864514]; Phytolaccoside E [PMID 36460195]; Resveratrol [PMID 18586690]; Ribose [PMID 21864514]; acetylsalicylic acid [PMID 15456535]; all-trans-retinoic acid [PMID 16604517, 17218384, 33167477]; aminoglycoside [PMID 6142864]; androgen [PMID 17404077]; antimycin A [PMID 33512557]; asbestos [PMID 22398240]; atenolol [PMID 2656332]; azoxystrobin [PMID 33512557]; benzo[a]pyrene [PMID 27901495]; bisphenol A [PMID 30903817, 35999755, 37567409]; bisphenol F [PMID 34186270].
B2M is affected by bleomycin A5 [PMID 21040473]; bortezomib [PMID 17204182]; butyric acid [PMID 1693837]; cadmium atom [PMID 22027495, 22995156, 33857584]; cadmium dichloride [PMID 17327699, 33129824]; calcitriol [PMID 8807625]; cerium trichloride [PMID 28954213]; chloropicrin [PMID 26352163, 28476498]; cisplatin [PMID 23300844]; coumestrol [PMID 19167446]; cytarabine [PMID 11096300]; deguelin [PMID 33512557]; dexamethasone [PMID 3047540]; dicrotophos [PMID 28302478]; dorsomorphin [PMID 27188386]; doxorubicin [PMID 29803840]; entinostat [PMID 27188386]; eugenol [PMID 17936526]; fenpyroximate [PMID 33512557]; folic acid [PMID 17868486]; gallic acid [PMID 34408198]; hydrogen peroxide [PMID 21179406]; ifosfamide [PMID 8625085, 9261752]; ivermectin [PMID 32959892]; lead(0) [PMID 28903495].
B2M is affected by methylmercury chloride [PMID 28001369]; methylparaben [PMID 31745603]; muramyl dipeptide [PMID 15905553]; nickel atom [PMID 24768652, 25583101]; nitric oxide [PMID 15764486]; nitroglycerin [PMID 8350464]; ozone [PMID 23033980, 35430440]; pamidronate [PMID 11683535]; paracetamol [PMID 17642144, 22230336]; perfluorooctanoic acid [PMID 26879310]; phenylmercury acetate [PMID 26272509, 27188386]; picoxystrobin [PMID 33512557]; potassium chromate [PMID 22714537]; pyrimidifen [PMID 33512557]; rotenone [PMID 33512557]; sarin [PMID 19522546]; tamoxifen [PMID 19155303]; tebufenpyrad [PMID 33512557]; tobramycin [PMID 2218653]; trichostatin A [PMID 15901671, 24935251, 26272509, 27188386]; uranium atom [PMID 15672453]; urea [PMID 17254602]; valproic acid [PMID 15901671, 23179753, 23527032, 24935251, 25979313, 26272509 and 3 more]; vorinostat [PMID 27188386].
B2M is in a complex with HFE; SLC11A2.